Organism: Homo sapiens

Receptors in cell-cell communication lists:
- LY6G6F (Lymphocyte antigen 6 complex locus protein G6f): listed by Cellinker (via LIANA)
- TTR (Transthyretin): listed by CellPhoneDB (via LIANA)

Ligand: DDR1
Protein name: Epithelial discoidin domain-containing receptor 1